# Jadomycin A <=> Jadomycin B
KEGG reaction R06670

[Equation]
Jadomycin A <=> Jadomycin B

[Compounds]
- Jadomycin B (C12395, C30H31NO9)
- Jadomycin A (C18680, C24H21NO6)

[Substrate-product pairs]
- Jadomycin B / Jadomycin A (RC00171)

[Pathways]
- Biosynthesis of type II polyketide products (map01057)
- Biosynthesis of secondary metabolites (map01110)

[Enzymes]
- (EC 2.4.1.-)

[Orthologs]
- glycosyltransferase (jadS, K15929)

[Comment]
- alpha-L-digitoxosyltransferase
- incomplete reaction (the L-digitoxose donor is unclear.)
